Pathway figure: Schema illustrating the effects of (a) metformin- or AICAR-induced AMPK activation, (b)adiponectin, and (c) TZDs or PPAR alpha ligands on the rat granulosa cell steroidogenesis
Paper: Role of the Peroxisome Proliferator-Activated Receptors, Adenosine Monophosphate-Activated Kinase, and Adiponectin in the Ovary. Joëlle Dupont, et al. PPAR Res. 2008;2008:176275. PMC2225459, Figure 2
Candidate Homo sapiens genes, from OCR of the figure and alias matching: IGF1, IGF1R, ADIPOR1, ADIPOR2, PPARA, STAR

Caption: Schema illustrating the effects of (a) metformin- or AICAR-induced AMPK activation, (b)adiponectin, and (c) TZDs or PPAR alpha ligands on the rat granulosa cell steroidogenesis. (a) Metformin or AICAR treatment decreases MAPK ERK1/2 phosphorylation and progesterone secretion through AMPK activation [, ]. Metformin decreases also oestradiol secretion through an independent AMPK pathway []. (b) Adiponectin treatment increases IGF-1-induced IGF-1R -subunit tyrosine phosphorylation and MAPK ERK1/2 phosphorylation and progesterone secretion []. (c) The PPAR ligand, Wy-14 463, inhibits oestradiol secretion whereas TZDs or PGJ2 increases progesterone secretion and inhibits estradiol secretion in eCG-primed immature rats or increases estradiol secretion in gonadotropin-primed immature rat [, ]. 3HSD: 3-hydroxysteroiddehydrogenase, STAR: Steroidogenic acute regulatory protein, CYP11a1: P450 sidechain cleavage, Adipo R1/2: Adiponectin receptor type I and II, MAPK ERK1/2: Mitogen Activated protein kinase Extracellular Regulated kinase, 1/2, PGJ2: prostaglandine J2.
